Organism: Homo sapiens

Steps:

Step 1: Adp ribosylation
Inputs: G alpha i
Outputs: G alpha i_ADP {ADP-ribosylated}
Compartment: integral component of plasma membrane
Catalyst: pertussis toxin (IMR_0100469) [cytoplasm]
Where:
  G alpha i: any of GNAI1, GNAI2
  G alpha i_ADP: any of GNAI1, GNAI2
PMID: 9032437

Members (3): GNAI1, GNAI2, IMR_0100469

Pathway: Negative regulation of (Binding of GPCR ligand and GPCR) ( GPCR signaling (pertussis toxin) )
INOH (Pathway Commons 12) MI0019650

PMID: 9032437